Enzyme: stem bromelain
EC 3.4.22.32
Class: Hydrolases > Acting on peptide bonds (peptidases) > Cysteine endopeptidases
Also called: bromelain; pineapple stem bromelain

Reaction
* Broad specificity for cleavage of proteins, but strong preference for Z-Arg-Arg!NHMec amongst small molecule substrates

Comment
* The most abundant of the cysteine endopeptidases of the stem of the pineapple plant, Ananas comosus. Distinct from the bromelain found in the pineapple fruit (EC 3.4.22.33). Scarcely inhibited by chicken cystatin and also very slowly inactivated by {glossary/E64::E-64}. In peptidase family C1 (papain family).

History
* EC 3.4.22.32 created 1965 as EC 3.4.4.24, transferred 1972 to EC 3.4.22.4, part transferred 1992 to EC 3.4.22.32

References
* Brocklehurst K et al. Cysteine proteinases. In: Neuberger A, Brocklehurst K (eds). New Comprehensive Biochemistry: Hydrolytic Enzymes. Amsterdam: Elsevier; 1987. p. 39-158.
* Rowan AD et al. Ananain: a novel cysteine proteinase found in pineapple stem. Arch Biochem Biophys 267:262-70 (1988) PMID:3196029
* Ritonja A et al. Stem bromelain: amino acid sequence and implications for weak binding of cystatin. FEBS Lett 247:419-24 (1989) PMID:2714443
* Rowan AD et al. The cysteine proteinases of the pineapple plant. Biochem J 266:869-75 (1990) PMID:2327970
